Disease: Paroxysmal extreme pain disorder
KEGG disease H00772
Category: Nervous system disease

Paroxysmal extreme pain disorder (PEPD) is an autosomal dominant pain disorder resulting from a set of gain-of-function mutations in SCN9A, the gene encoding Nav1.7, that impair inactivation of Nav1.7. Severe pain in PEPD patients along with flushing is induced by bowel movement or probing of the perianal areas, and is sometimes accompanied by tonic nonepileptic seizures and cardiac deficits. The pain attacks are most severe in the lower part of the body and are often triggered by temperature changes (such as cold winds), eating, and/or emotional upsets (such as crying).

Genes
  SCN9A (sodium voltage-gated channel alpha subunit 9)

Classification
  Human diseases in ICD-11 classification > 08 Diseases of the nervous system > Other disorders of the nervous system > 8E43  Pain disorders

Cross-references
  ICD-11: 8E43.Y
  MeSH: C563475
  OMIM: 167400

References
  Catterall WA et al. Inherited neuronal ion channelopathies: new windows on complex neurological diseases. J Neurosci 28:11768-77 (2008) doi:10.1523/JNEUROSCI.3901-08.2008
  Dib-Hajj SD et al. Genetics and molecular pathophysiology of Na(v)1.7-related pain syndromes. Adv Genet 63:85-110 (2008) doi:10.1016/S0065-2660(08)01004-3
  Fischer TZ and Waxman SG. Familial pain syndromes from mutations of the NaV1.7 sodium channel. Ann N Y Acad Sci 1184:196-207 (2010) doi:10.1111/j.1749-6632.2009.05110.x
